Kinetic measurements of one enzymatic reaction
Bos taurus: xanthine oxidase (EC 1.17.3.2), XDH (P80457). Source: Xanthine oxidase from human liver: purification and characterization (PMID 3010873).
  - forward direction; tissue milk; inhibited by Alloxanthine; rate law Mixed noncompetitive inhibition; pH 6.8, 37 °C; Km(6-Methylaminopurine) 0.00023 ± 3e-05 M, Vmax 7.5e-05 ± 3.833e-06 mol s^-1 g^-1, concentration(Alloxanthine) 0 to 0.0005 M, concentration(6-Methylaminopurine) 0.0001 to 0.002 M, Ki(Alloxanthine) 6e-05 ± 8e-06 M, Ki(Alloxanthine) 0.00026 ± 7.3e-05 M
  - forward direction; tissue milk; inhibited by Acyclovir; rate law Mixed noncompetitive inhibition; pH 6.8, 37 °C; Vmax 7.5e-05 ± 3.833e-06 mol s^-1 g^-1, concentration(6-Methylaminopurine) 0.0001 to 0.002 M, Ki(Acyclovir) 0.001 ± 0.00014 M, Km(6-Methylaminopurine) 0.00023 ± 3e-05 M, concentration(Acyclovir) 0 to 0.002 M, Ki(Acyclovir) 0.0085 ± 0.0024 M
Homo sapiens: xanthine oxidase (EC 1.17.3.2), XDH (P47989). Source: Xanthine oxidase from human liver: purification and characterization (PMID 3010873).
  - forward direction; tissue liver; inhibited by 9-Methylxanthine; rate law Mixed noncompetitive inhibition; pH 6.8, 37 °C; concentration(6-Methylaminopurine) 0.0001 to 0.002 M, Ki(9-Methylxanthine) 0.00013 ± 1.8e-05 M, Vmax 7.5e-05 ± 3.833e-06 mol s^-1 g^-1, Ki(9-Methylxanthine) 0.00062 ± 0.00017 M, concentration(9-Methylxanthine) 0 to 0.0027 M, Km(6-Methylaminopurine) 0.00023 ± 3e-05 M
  - forward direction; tissue liver; rate law Michaelis-Menten; pH 6.8, 37 °C; concentration(6-Methylaminopurine) 0 to 0.075 M, Vmax 7.5e-05 ± 3.833e-06 mol s^-1 g^-1, Km(6-Methylaminopurine) 0.00023 ± 3e-05 M
  - forward direction; tissue liver; inhibited by Theophylline; rate law Competitive inhibition; pH 6.8, 37 °C; concentration(6-Methylaminopurine) 0.0001 to 0.002 M, Km(6-Methylaminopurine) 0.00023 ± 3e-05 M, Vmax 7.5e-05 ± 3.833e-06 mol s^-1 g^-1, concentration(Theophylline) 0 to 0.0054 M, Ki(Theophylline) 0.0036 ± 0.0005 M
  - forward direction; tissue liver; inhibited by Guanine; rate law Competitive inhibition; pH 6.8, 37 °C; Vmax 7.5e-05 ± 3.833e-06 mol s^-1 g^-1, concentration(Guanine) 0 to 4e-05 M, concentration(6-Methylaminopurine) 0.0001 to 0.002 M, Km(6-Methylaminopurine) 0.00023 ± 3e-05 M, Ki(Guanine) 2.6e-05 ± 3.6e-06 M
  - forward direction; tissue liver; inhibited by Acyclovir; rate law Competitive inhibition; pH 6.8, 37 °C; Ki(Acyclovir) 0.00058 ± 8e-05 M, concentration(Acyclovir) 0 to 0.0036 M, Vmax 7.5e-05 ± 3.833e-06 mol s^-1 g^-1, concentration(6-Methylaminopurine) 0.0001 to 0.002 M, Km(6-Methylaminopurine) 0.00023 ± 3e-05 M
  - forward direction; tissue liver; inhibited by Guanine arabinoside; rate law Competitive inhibition; pH 6.8, 37 °C; concentration(Guanine arabinoside) 0 to 0.0015 M, Vmax 7.5e-05 ± 3.833e-06 mol s^-1 g^-1, Km(6-Methylaminopurine) 0.00023 ± 3e-05 M, Ki(Guanine arabinoside) 0.004 ± 0.00056 M, concentration(6-Methylaminopurine) 0.0001 to 0.002 M
  - forward direction; tissue liver; inhibited by Ganciclovir; rate law Competitive inhibition; pH 6.8, 37 °C; concentration(6-Methylaminopurine) 0.0001 to 0.002 M, Vmax 7.5e-05 ± 3.833e-06 mol s^-1 g^-1, concentration(Ganciclovir) 0 to 0.001 M, Ki(Ganciclovir) 0.00071 ± 9.9e-05 M, Km(6-Methylaminopurine) 0.00023 ± 3e-05 M
  - forward direction; tissue liver; inhibited by Azathioprine; rate law Competitive inhibition; pH 6.8, 37 °C; Vmax 7.5e-05 ± 3.833e-06 mol s^-1 g^-1, Km(6-Methylaminopurine) 0.00023 ± 3e-05 M, concentration(Azathioprine) 0 to 0.0005 M, Ki(Azathioprine) 0.00034 ± 4.8e-05 M, concentration(6-Methylaminopurine) 0.0001 to 0.002 M
  - forward direction; tissue liver; inhibited by Urate; rate law Mixed noncompetitive inhibition; pH 6.8, 37 °C; Ki(Urate) 0.0013 ± 0.00036 M, concentration(6-Methylaminopurine) 0.0001 to 0.002 M, Km(6-Methylaminopurine) 0.00023 ± 3e-05 M, concentration(Urate) 0 to 0.0009 M, Ki(Urate) 0.00025 ± 3.5e-05 M, Vmax 7.5e-05 ± 3.833e-06 mol s^-1 g^-1
  - forward direction; tissue liver; inhibited by Alloxanthine; rate law Mixed noncompetitive inhibition; pH 6.8, 37 °C; Ki(Alloxanthine) 0.00013 ± 1.8e-05 M, Vmax 7.5e-05 ± 3.833e-06 mol s^-1 g^-1, concentration(Alloxanthine) 0 to 0.0005 M, Km(6-Methylaminopurine) 0.00023 ± 3e-05 M, concentration(6-Methylaminopurine) 0.0001 to 0.002 M, Ki(Alloxanthine) 0.00028 ± 7.8e-05 M
  - forward direction; tissue liver; inhibited by 4-Methylsulfanyl-1H-imidazo[4,5-c]pyridine; rate law Competitive inhibition; pH 6.8, 37 °C; Ki(4-Methylsulfanyl-1H-imidazo[4,5-c]pyridine) 0.00028 ± 5e-05 M, concentration(6-Methylaminopurine) 0.0001 to 0.002 M, Km(6-Methylaminopurine) 0.00023 ± 3e-05 M, concentration(4-Methylsulfanyl-1H-imidazo[4,5-c]pyridine) 0 to 0.0023 M, Vmax 7.5e-05 ± 3.833e-06 mol s^-1 g^-1
  - forward direction; tissue liver; inhibited by Allopurinol ribonucleoside; rate law Mixed noncompetitive inhibition; pH 6.8, 37 °C; concentration(6-Methylaminopurine) 0.0001 to 0.002 M, concentration(Allopurinol ribonucleoside) 0 to 0.007 M, Vmax 7.5e-05 ± 3.833e-06 mol s^-1 g^-1, Km(6-Methylaminopurine) 0.00023 ± 3e-05 M, Ki(Allopurinol ribonucleoside) 0.0047 ± 0.00066 M, Ki(Allopurinol ribonucleoside) 0.0053 ± 0.00148 M
  - forward direction; tissue liver; inhibited by 1-Deazahypoxanthine; rate law Mixed noncompetitive inhibition; pH 6.8, 37 °C; Km(6-Methylaminopurine) 0.00023 ± 3e-05 M, Ki(1-Deazahypoxanthine) 0.0028 ± 0.00078 M, concentration(1-Deazahypoxanthine) 0 to 0.002 M, Ki(1-Deazahypoxanthine) 0.00015 ± 2.1e-05 M, Vmax 7.5e-05 ± 3.833e-06 mol s^-1 g^-1, concentration(6-Methylaminopurine) 0.0001 to 0.002 M
  - forward direction; tissue liver; inhibited by 3-Deazahypoxanthine; rate law Mixed noncompetitive inhibition; pH 6.8, 37 °C; concentration(3-Deazahypoxanthine) 0 to 0.0012 M, Ki(3-Deazahypoxanthine) 5.8e-05 ± 1.6e-05 M, Km(6-Methylaminopurine) 0.00023 ± 3e-05 M, Ki(3-Deazahypoxanthine) 9.4e-06 ± 1.3e-06 M, concentration(6-Methylaminopurine) 0.0001 to 0.002 M, Vmax 7.5e-05 ± 3.833e-06 mol s^-1 g^-1

Reaction: H2O + O2 + 6-Methylaminopurine <-> H2O2 + 6-Methylamino-7,9-dihydropurin-8-one (SABIO-RK)